Intestinal Serotonin pathway (SMP0125254)

Organism: Homo sapiens
Category: Metabolite Pathway / Signaling

Description:
More than 90% of serotonin or 5-hydroxytryptamine is produced and found in the gut. Serotonin activates alpha adrenergic receptors which activates the Gq protein cascade. This activates Phospolipase C which catalyzes Phosphatidylinositol 4,5-bisphosphate into Inositol 1,4,5-trisphosphate and Diacylglycerol. Diacylglycerol activates protain kinase C which activates the voltage-dependent calcium channel, allowing calcium to enter the cell. Inositol 1,4,5-trisphosphate activates Inositol 1,4,5-trisphosphate receptor on the sarcoplasmic reticulum which also allows calcium to enter the cell from the sarcoplasmic reticulum. This high concentration of calcium in the cytosol attaches to calmodulin which activates Myosin light chain kinase. This enzyme catalyzes Myosin light chain 3 into myosin LC-P which causes myosin to bind to actin and contract the muscle cell. The contraction of this smooth muscle causes the blood vessel to constrict. This causes the intestine to contract more often which causes food to move through more quickly. The faster the food moves through the intestine, the less nutrients are absorbed from the food into blood vessels.

Proteins:
Inositol 1,4,5-trisphosphate receptor type 1 (ITPR1, Q14643); Protein kinase C alpha type (PRKCA, P17252); Voltage-dependent P/Q-type calcium channel subunit alpha-1A (CACNA1A, O00555); Voltage-dependent L-type calcium channel subunit beta-1 (CACNB1, Q02641); Voltage-dependent calcium channel subunit alpha-2/delta-2 (CACNA2D2, Q9NY47); Myosin light chain kinase, smooth muscle (MYLK, Q15746); 5-hydroxytryptamine receptor 2A (HTR2A, P28223); Myosin light chain 3 (MYL3, P08590); Calmodulin-1 (CALM1, P0DP23); Serine/threonine-protein phosphatase PP1-beta catalytic subunit (PPP1CB, P62140); Phospholipase; Calmodulin; Kinase

Genes in the diagram:
GNAQ, PLCB1

Compounds and other labels in the diagram:
Activation; Calcium; diacylglycerol; Inositol 1,4,5-trisphosphate; Magnesium; Manganese; Phosphatidylinositol 4,5-bisphosphate; Protein; Serotonin

References:
PMID 6385987, PMID 7925473, PMID 12508121, PMID 3417683, PMID 3357795, PMID 2789520, PMID 11118617, PMID 10760467, PMID 9628581, PMID 10198165, PMID 8575746, PMID 9160829, PMID 7945203, PMID 7852357, PMID 7500840, PMID 11176968